# C1a-C1x:*-O2x:C2c-C2y; C1b-C1y:*-O2x:C2b+C8y-C2x+C8y
KEGG reaction class RC02406 (atom-type changes at the reaction centre, the different atoms and the matched atoms)

Substrate-product pairs
Geranylhydroquinone / Dihydroshikonofuran

Reactions
Geranylhydroquinone <=> Dihydroshikonofuran (R09045)

Pathways
Ubiquinone and other terpenoid-quinone biosynthesis (rn00130)
